Pathway figure: HER family and EGFR signaling pathway
Paper: Redundant kinase activation and resistance of EGFR-tyrosine kinase inhibitors. Min Luo, et al. Am J Cancer Res. 2014;4(6):608-628. PMC4266699, F1
Candidate Homo sapiens genes, from OCR of the figure and alias matching: HBEGF, TGFA, EGF, EGFR, MTOR

Caption: HER family and EGFR signaling pathway. Ligand-bound receptors form functionally active homodimers or heterodimers, resulting in the activation of downstream signaling pathways such as PI3K/AKT, RAS/RAF/MAPK, PLCγ/PKC and JAK/STAT pathway, leading to cell proliferation, invasion, metastasis, survival and angiogenesis.
